MNXR154471: 1-9-Hexadecenoyl-sn-glycerol-3-phosphate O-acyltransferase (C22:6(4Z,7Z,10Z,13Z,16Z,19Z)) (CoA Substrate)

Reaction: 1-9-hexadecenoyl-2-4,7,10,13,16,19-docosahexaenoyl-sn-glycerol-3-phosphate (MNXM1093542) + CoA (MNXM727276) = (4Z,7Z,10Z,13Z,16Z,19Z)-docosahexaenoyl-CoA (MNXM1104405) + 1-hexadec-9-enoyl-sn-glycerol 3-phosphate (MNXM91047)
Not balanced or not checked.
Compounds:
- 1-9-hexadecenoyl-2-4,7,10,13,16,19-docosahexaenoyl-sn-glycerol-3-phosphate (MNXM1093542; biggM:pa1619Z226n3)
- CoA (MNXM727276; chebi:57287), C21H32N7O16P3S, charge -4, SMILES CC(C)(COP(=O)([O-])OP(=O)([O-])OC[C@H]1O[C@@H](N2C=NC3=C2N=CN=C3N)[C@H](O)[C@@H]1OP(=O)([O-])[O-])[C@@H](O)C(=O)NCCC(=O)NCCS
- (4Z,7Z,10Z,13Z,16Z,19Z)-docosahexaenoyl-CoA (MNXM1104405; chebi:74298), C43H62N7O17P3S, charge -4, SMILES CC/C=C\C/C=C\C/C=C\C/C=C\C/C=C\C/C=C\CCC(=O)SCCNC(=O)CCNC(=O)[C@H](O)C(C)(C)COP(=O)([O-])OP(=O)([O-])OC[C@H]1O[C@@H](N2C=NC3=C2N=CN=C3N)[C@H](O)[C@@H]1OP(=O)([O-])[O-]
- 1-hexadec-9-enoyl-sn-glycerol 3-phosphate (MNXM91047; biggM:1hdec9eg3p)

The same reaction in each source database:
- BiGG AGPATCOA_HDE_DHA_c (1-9-Hexadecenoyl-sn-glycerol-3-phosphate O-acyltransferase (C22:6(4Z,7Z,10Z,13Z,16Z,19Z)) (CoA Substrate)): Coenzyme A + 1-9-hexadecenoyl-2-4,7,10,13,16,19-docosahexaenoyl-sn-glycerol-3-phosphate = 1-hexadec-9-enoyl-sn-glycerol 3-phosphate + Cervonyl coenzyme A
